CYP11A1
Class: enzyme
Family: CYP11, CYP17, CYP19, CYP20 and CYP21 families
Genes: human CYP11A1; mouse Cyp11a1; rat Cyp11a1

Ligands:
- Approved drug: aminoglutethimide (inhibitor, inhibition; pIC50 4.5; hamster; PMID 1825337)
- Approved drug: mitotane (inhibitor, inhibition; human; PMID 23254310, 17395972)
- (2S,4S)-ketoconazole (inhibitor, inhibition; pIC50 5.9; human; PMID 1495014)
- opevesostat (inhibitor, inhibition; pIC50 7.0; human; PMID 36129801)